Reaction: NH4(+) + a [protein] with an N-terminal 5-oxo-L-proline = a [protein] with an N-terminal L-glutamine
Mass and charge balanced.
Compounds:
- NH4(+) (MNXM729302; chebi:28938), H4N, charge 1, SMILES [H][N+]([H])([H])[H]
- a [protein] with an N-terminal 5-oxo-L-proline (MNXM744013; metacycM:Protein-N-terminal-5-oxo-prolines), C7H8N2O3*2, charge 0, SMILES [*]C(=O)[C@H]([*])NC(=O)[C@@H]1CCC(=O)N1
- a [protein] with an N-terminal L-glutamine (MNXM744019; metacycM:Proteins-with-N-Terminal-L-Glutamine), C7H12N3O3*2, charge 1, SMILES [*]C(=O)[C@H]([*])NC(=O)[C@@H]([NH3+])CCC(N)=O

The same reaction in each source database:
- MetaCyc: a [protein] with an N-terminal L-glutamine => a [protein] with an N-terminal 5-oxo-L-proline + ammonium

Names: glutaminyl-peptide cyclotransferase
EC numbers: 2.3.2.5 (glutaminyl-peptide cyclotransferase)
Source identifiers: MetaCyc RXN-19145
MetaNetX MNXR164219
